1-Guanidino-1-deoxy-scyllo-inositol
KEGG compound C04280
Also called: Amidino-scyllo-inosamine

[Properties]
  Formula: C7H15N3O5
  Exact mass: 221.1012
  Mol weight: 221.21

[Reactions]
  1-Guanidino-1-deoxy-scyllo-inositol 4-phosphate + H2O <=> 1-Guanidino-1-deoxy-scyllo-inositol + Orthophosphate (R03496, EC 3.1.3.40)
  1-Guanidino-1-deoxy-scyllo-inositol <=> 1D-1-Guanidino-1-deoxy-3-dehydro-scyllo-inositol (R08843)

[Pathways]
  Streptomycin biosynthesis (map00521)
  Biosynthesis of secondary metabolites (map01110)

[Cross-references]
  PubChem: 6942
  ChEBI: 17110
  NIKKAJI: J2.749.618K
